L-lactate dehydrogenase C chain (gene LDHC, UniProt P07864, HMDBP03578, locus 11p15.1); also called CT32, Cancer/testis antigen 32, LDH testis subunit, LDH-C, LDH-X

Organism: Homo sapiens
EC: 1.1.1.27, 1.1.1.-
Location: Cytoplasm
General function: Involved in oxidoreductase activity, acting on the CH-OH group of donors, NAD or NADP as acceptor
Specific function: Possible role in sperm motility.
Domains: Ldh_1_C (PF02866), Ldh_1_N (PF00056)

Reactions:
reaction R00703 (experimental data)
reaction R01000 (experimental data)
reaction R03104 (experimental data)

Associated metabolites:
L-Lactic acid; NAD; Pyruvic acid; NADH; Hydrogen Ion; 2-Hydroxybutyric acid; 2-Ketobutyric acid; 3-Mercaptolactic acid; 3-Mercaptopyruvic acid

Pathways:
Cysteine and methionine metabolism (map00270); Glycolysis / Gluconeogenesis (map00010); Propanoate metabolism (map00640); pyruvate fermentation to lactate; Pyruvate metabolism (map00620)

Gene Ontology:
Biological process: lactate oxidation; cellular carbohydrate metabolic process; glycolysis; ATP biosynthetic process; sperm motility; lactate biosynthetic process from pyruvate
Cellular component: cytoplasm; microtubule-based flagellum
Component: cytoplasm; intracellular part; cell part
Function: catalytic activity; l-lactate dehydrogenase activity; lactate dehydrogenase activity; oxidoreductase activity; oxidoreductase activity, acting on ch-oh group of donors; oxidoreductase activity, acting on the ch-oh group of donors, nad or nadp as acceptor
Molecular function: L-lactate dehydrogenase activity; nucleotide binding
Process: glycolysis; metabolic process; primary metabolic process; carbohydrate metabolic process; cellular carbohydrate metabolic process; glucose metabolic process; glucose catabolic process; small molecule metabolic process; alcohol metabolic process; monosaccharide metabolic process; oxidation reduction; hexose metabolic process

References:
PMID 15489334, PMID 2440048, PMID 2930531, PMID 14985855